Differential Requirement for the Cell Wall Integrity Sensor Wsc1p in Diploids Versus Haploids
Differential Requirement for the Cell Wall Integrity Sensor Wsc1p in Diploids Versus Haploids. Allison E. Hall, et al. J Fungi (Basel). 2021 Dec;7(12):1049. PMC8703914, F1

Overview of the Cell Wall Integrity Pathway. The CWI transmits signals through five transmembrane proteins, Wsc1p, Wsc2, Wsc3, Mid2p and Mtl1p. These proteins are anchored in the plasma membrane (PM) and extend into the cell wall. The transmembrane proteins signal through Rom2p to activate Rho1p. Rho1p is responsible for the activation of the 1,3-β-glucan synthase (GS), a formin (Bni1p), Sec3p, and Pkc1p. Rho1p is acted upon by four Rho-GAPs, Sac7p, Bag7, Lrg1, and Bem2p. The CWI pathway is a MAP kinase cascade that culminates in the phosphorylation of Mpk1p, which activates transcription factors Rlm1p and SBF (Swi4p/Swi6p) to activate genes involved in cell cycle regulation and cell wall biogenesis. (Adapted from Levin, 2005 and Levin, 2011).
